Chorismate biosynthesis in Cupriavidus necator (strain ATCC 17699 / DSM 428 / KCTC 22496 / NCIMB 10442 / H16 / Stanier 337) (Ralstonia eutropha)

Class: Metabolic intermediate biosynthesis

Sub-pathway: chorismate from D-erythrose 4-phosphate and phosphoenolpyruvate
Step 2 of 7: 3-dehydroquinate synthase, gene aroB (H16_A3434), UniProt Q0K669, EC 4.2.3.4
  7-phospho-2-dehydro-3-deoxy-D-arabino-heptonate = 3-dehydroquinate + phosphate [RHEA:21968]
  Cofactors: Co(2+), Zn(2+), NAD(+)
  Location: Cytoplasm
  Function: Catalyzes the conversion of 3-deoxy-D-arabino-heptulosonate 7-phosphate (DAHP) to dehydroquinate (DHQ).
  Evidence for the pathway: by sequence model
Step 4 of 7: Shikimate dehydrogenase (NADP(+)), gene aroE (H16_A3161), UniProt Q0K6Y5, EC 1.1.1.25
  shikimate + NADP(+) = 3-dehydroshikimate + NADPH + H(+) [RHEA:17737]
  Function: Involved in the biosynthesis of the chorismate, which leads to the biosynthesis of aromatic amino acids. Catalyzes the reversible NADPH linked reduction of 3-dehydroshikimate (DHSA) to yield shikimate (SA).
  Evidence for the pathway: by sequence model
Step 6 of 7: 3-phosphoshikimate 1-carboxyvinyltransferase, gene aroA (H16_A0795), UniProt Q0KDH9, EC 2.5.1.19
  3-phosphoshikimate + phosphoenolpyruvate => 5-O-(1-carboxyvinyl)-3-phosphoshikimate + phosphate [RHEA:21256]
  Location: Cytoplasm
  Evidence for the pathway: by sequence model
Step 7 of 7: Chorismate synthase, gene aroC (H16_A1317), UniProt Q0KC14, EC 4.2.3.5
  5-O-(1-carboxyvinyl)-3-phosphoshikimate = chorismate + phosphate [RHEA:21020]
  Cofactors: FMNH2
  Function: Catalyzes the anti-1,4-elimination of the C-3 phosphate and the C-6 proR hydrogen from 5-enolpyruvylshikimate-3-phosphate (EPSP) to yield chorismate, which is the branch point compound that serves as the starting substrate for the three terminal pathways of aromatic amino acid biosynthesis. This reaction introduces a second double bond into the aromatic ring system.
  Evidence for the pathway: by sequence model
